MNXR150327: R08548

Reaction: beta-D-fructose 1-phosphate + H2O = D-fructose + phosphate
Mass and charge balanced.
Compounds:
- beta-D-fructose 1-phosphate (MNXM1104787; chebi:138881), C6H11O9P, charge -2, SMILES O=P([O-])([O-])OC[C@@]1(O)O[C@H](CO)[C@@H](O)[C@@H]1O
- H2O (WATER; mnx:WATER), H2O, charge 0, SMILES [H]O[H]
- D-fructose (MNXM1363862; chebi:37721), C6H12O6, charge 0, SMILES OC[C@H]1OC(O)(CO)[C@@H](O)[C@@H]1O
- phosphate (MNXM9; chebi:43474), HO4P, charge -2, SMILES [H]OP(=O)([O-])[O-]
EC numbers: 3.1.3.-; 3.1.3.68 (2-deoxyglucose-6-phosphatase)

The same reaction in each source database:
- KEGG R08548: D-Fructose 1-phosphate + H2O <=> D-Fructose + Orthophosphate
- Rhea 35603: beta-D-fructose 1-phosphate + H2O = D-fructose + phosphate
- ModelSEED rxn12188 (R08548): H2O + D-fructose-1-phosphate = Phosphate + D-Fructose
- ModelSEED rxn26130 (RXN0-5186.c): H2O + D-fructose-1-phosphate = Phosphate + C10906
